Automatic matches of the figure's words to Homo sapiens gene names (unchecked): ACY1, PHIP, GNB1

Caption: Schematic drawing of the current model for the interrelationship between nutrient and light signaling in T. reesei . The regulatory interplay between nutrient and light signalling involves a limb represented by components of the heterotrimeric G-protein pathway and a limb established by the crucial components of the light response machinery. Central interactors of this connection are ENV1 and PhLP1. The positive effect of PhLP1 on env1 transcription in early light regulation (ELR) may be responsible for negative regulation of heterotrimeric G-protein signalling by ENV1. The effect of ENV1 on gnb1 and gng1 is mediated by PhLP1. Investigation of the effect of constitutive activation of the G-alpha subunits GNA1 and GNA3 on regulation of phlp1 transcript levels showed that the nutrient signals transmitted by GNA1 and GNA3 impact phlp1. Both the light signalling components as well as the factors of heterotrimeric G-protein pathway analyzed in this study were found to dampen light responsiveness of transcript abundance and are likely to constitute a light specific regulatory mechanism sustaining transcript levels of downstream genes relevant during growth in light. Investigation of the cAMP pathway as depicted in this scheme was described earlier []. Arrows indicate positive influence while plungers indicate a negative effect. Dashed lines show hypotheses deduced from results in other fungi (discussed in []). Asterisks indicate an effect on light responsiveness of transcript levels.
Paper: Crossroads between light response and nutrient signalling: ENV1 and PhLP1 act as mutual regulatory pair in Trichoderma reesei. Doris Tisch, et al. BMC Genomics. 2014;15(1):425. PMC4076981, Figure 8
Pathway figure: Schematic drawing of the current model for the interrelationship between nutrient and light signaling in T
